Curated chemical-gene interactions, Comparative Toxicogenomics Database
Organism: Gallus gallus

The compound results in increased expression of mRNA:
- AHR1A (PMID 29606035)

Interactions in context:
- the compound inhibits the reaction [[6-fluorotestosterone co-treated with Norgestrel] binds to and results in increased activity of AR protein] (PMID 33049310)
- the compound binds to and results in increased activity of ESR1 protein (PMID 33049310)

Effects on cell and tissue processes:
- the compound affects cellular response to DNA damage stimulus, in Thymus Gland, Bursa, Synovial (PMID 28030985)
- the compound results in increased negative regulation of single strand break repair, in Thymus Gland, Bursa, Synovial (PMID 28030985)

Compound: phenanthrene (MeSH C031181)
